MNXR186656: 3-oxo-C78-alpha-mycolate reductase

Reaction: a C78-alpha-mycolate-[pks13] + Acceptor = a reduced two electron carrier
Not balanced or not checked.

The same reaction in each source database:
- ModelSEED rxn46046 (3-oxo-C78-alpha-mycolate reductase): Acceptor + C78-alpha-mycolate-pks13 = Donor-H2
